A KEGG ortholog group

Functional classification
* KEGG Orthology (KO) > Not Included in Pathway or Brite > Unclassified: metabolism > Enzymes with EC numbers

The ortholog described above: ectonucleotide pyrophosphatase/phosphodiesterase family member 5
KEGG ortholog K18398
Symbol: ENPP5
EC: 3.1.-.-

Genes in model organisms
* Homo sapiens (human): ENPP5
* Mus musculus (house mouse): Enpp5
* Rattus norvegicus (rat): Enpp5
* Danio rerio (zebrafish): enpp5

References
* Gijsbers R et al. Structural and catalytic similarities between nucleotide pyrophosphatases/phosphodiesterases and alkaline phosphatases. J Biol Chem 276:1361-8 (2001) doi:10.1074/jbc.M007552200
* Masse K et al. Ectophosphodiesterase/nucleotide phosphohydrolase (Enpp) nucleotidases: cloning, conservation and developmental restriction. Int J Dev Biol 54:181-93 (2010) doi:10.1387/ijdb.092879km
